Organism: Saccharolobus islandicus (strain Y.G.57.14 / Yellowstone #1) (Sulfolobus islandicus)

Sub-pathway: L-histidine from 5-phospho-alpha-D-ribose 1-diphosphate
Step 2 of 9: Phosphoribosyl-ATP pyrophosphatase, gene hisE (YG5714_1538), UniProt C3NER1, EC 3.6.1.31
  1-(5-phospho-beta-D-ribosyl)-ATP + H2O = 1-(5-phospho-beta-D-ribosyl)-5'-AMP + diphosphate + H(+) [RHEA:22828]
  Location: Cytoplasm
  Evidence for the pathway: by sequence model
Step 6 of 9: Imidazoleglycerol-phosphate dehydratase, gene hisB (YG5714_1541), UniProt C3NER4, EC 4.2.1.19
  D-erythro-1-(imidazol-4-yl)glycerol 3-phosphate = 3-(imidazol-4-yl)-2-oxopropyl phosphate + H2O [RHEA:11040]
  Location: Cytoplasm
  Evidence for the pathway: by sequence model

Pathway: L-histidine biosynthesis (amino-acid biosynthesis) in Saccharolobus islandicus (strain Y.G.57.14 / Yellowstone #1) (Sulfolobus islandicus).
